Class: ligand-gated ion channel

Ligands:
1. Approved drug: aniracetam (allosteric modulator, positive, non-selective; human)
2. Approved drug: cyclothiazide (allosteric modulator, positive, non-selective; pEC50 5.4; human; PMID 11406188)
3. Approved drug: piracetam (allosteric modulator, positive, non-selective; human)
4. (S)-5-fluorowillardiine (agonist, full agonist, non-selective; human)
5. AMPA (agonist, full agonist, non-selective; human)
6. [3H]AMPA (agonist, non-selective; human)
7. CX516 (allosteric modulator, positive, non-selective; human)
8. CX546 (allosteric modulator, positive, non-selective; human)
9. IDRA-21 (allosteric modulator, positive, non-selective; human)
10. LY392098 (allosteric modulator, positive, non-selective; pEC50 6.7; human; PMID 11406188)
11. LY404187 (allosteric modulator, positive, non-selective; pEC50 6.7; human; PMID 11406188)
12. LY503430 (allosteric modulator, positive, non-selective; human)
13. S18986 (allosteric modulator, positive, non-selective; human)
14. ATPO (antagonist, selective; human)
15. GYKI53655 (antagonist, selective; human)
16. GYKI53784 (antagonist, selective; human; active isomer, non-competitive)
17. NBQX (antagonist, selective; human)
18. tezampanel (antagonist, selective; human)
19. argiotoxin (channel blocker, non-selective; human)
20. joro spider toxin (channel blocker, non-selective; human; selective for channels lacking GluA2)
21. [3H]CNQX (non-selective; human)

Target: GluA4
Family: Ionotropic glutamate receptors
Genes: human GRIA4; mouse Gria4; rat Gria4